# Alpha-mannosidase 2x (gene MAN2A2, UniProt P49641, HMDBP11809, locus 15q26.1); also called Alpha-mannosidase IIx, Mannosidase alpha class 2A member 2, Mannosyl-oligosaccharide 1,3-1,6-alpha-mannosidase, Man IIx

Organism: Homo sapiens
EC: 3.2.1.114
Specific function: Catalyzes the first committed step in the biosynthesis of complex N-glycans. It controls conversion of high mannose to complex N-glycans; the final hydrolytic step in the N-glycan maturation pathway.

## Reactions
reaction R05984 (experimental data)

## Associated metabolites
Water; D-Mannose

## Pathways
N-Glycan biosynthesis (map00510); protein glycosylation

## Gene Ontology
Biological process: mannose metabolic process; protein N-linked glycosylation via asparagine; post-translational protein modification
Cellular component: integral to membrane; Golgi membrane
Molecular function: metal ion binding; mannosyl-oligosaccharide 1,3-1,6-alpha-mannosidase activity; carbohydrate binding; zinc ion binding